fat1a (ZFIN:ZDB-GENE-050425-1)
GO-CAM causal activity model. Organism: Danio rerio.

Annotated activities:
- fat1a has calcium ion binding [sequence similarity: PMID 15749076]
- fat1a acts causally upstream of or within pronephros development [mutant phenotype: PMID 26905694]
- fat1a acts causally upstream of or within closure of optic fissure [mutant phenotype: PMID 30862798]
- fat1a acts causally upstream of or within calcium-dependent cell-cell adhesion [sequence similarity: PMID 15749076]
Other statements:
- fat1a (located in membrane) [sequence similarity: PMID 15749076]